iCstr1115FB23 (BioModels MODEL2304270002): Biosynthesis of various antibiotics
Organism: Corynebacterium striatum
1 reaction and 1 gene.

reaction | equation | compartment | EC | gene rule | PMID
SERAT: Serine O-acetyltransferase | Acetyl-CoA + L-Serine <-> O-Acetyl-L-serine + Coenzyme A | default | 2.3.1.30 | epsC [I6I72_09715] | -